MNXR103820: RE3169

Reaction: Trans,cis,cis,cis,cis-2,10,13,16,19-docosapentaenoyl-CoA (MNXM1102084) + H(+) (MNXM1) + NADPH (MNXM738702) = NADP(+) (MNXM5) + All-cis-10,13,16,19-docosatetraenoyl-CoA (MNXM731010)
Mass and charge balanced.

The same reaction in each source database:
- BiGG RE3169C (RE3169): Nicotinamide adenine dinucleotide phosphate + All-cis-10,13,16,19-docosatetraenoyl-CoA = H+ + Nicotinamide adenine dinucleotide phosphate - reduced + Trans,cis,cis,cis,cis-2,10,13,16,19-docosapentaenoyl-CoA
